Organism: Homo sapiens
Source: Raredon 2019

Ligand -> receptor pairs (+ joins subunits):
1. TGFB1 -> ACVRL1
2. TGFB1 -> TGFBR1
3. TGFB1 -> TGFBR2
4. TGFB1 -> TGFBR3
5. TGFB2 -> TGFBR1
6. TGFB2 -> TGFBR2
7. TGFB2 -> TGFBR3
8. TGFB3 -> ACVRL1
9. TGFB3 -> TGFBR1
10. TGFB3 -> TGFBR2
11. TGFB3 -> TGFBR3
12. INHBA -> ACVR1
13. INHBA -> ACVR1B
14. INHBA -> ACVR2A
15. INHBA -> BAMBI

Ligand-side genes: INHBA (Inhibin beta A chain); TGFB1 (Transforming growth factor beta-1 proprotein); TGFB2 (Transforming growth factor beta-2 proprotein); TGFB3 (Transforming growth factor beta-3 proprotein)
Receptor genes: ACVR1 (Activin receptor type-1); ACVR1B (Activin receptor type-1B); ACVR2A (Activin receptor type-2A); ACVRL1 (Activin receptor type-1-like); BAMBI (BMP and activin membrane-bound inhibitor homolog); TGFBR1 (TGF-beta receptor type-1); TGFBR2 (TGF-beta receptor type-2); TGFBR3 (Transforming growth factor beta receptor type 3)

Signalling family: TGFB